MNXR166554: reaction in the MetaNetX namespace

Reaction: reduced [NADPH--hemoprotein reductase] (MNXM1090405) + solavetivol (MNXM1371477) + O2 (MNXM735438) = oxidized [NADPH--hemoprotein reductase] (MNXM1090406) + solavetivone (MNXM733475) + 2 H2O (WATER)
Not balanced or not checked.
Compounds:
- reduced [NADPH--hemoprotein reductase] (MNXM1090405; rheaG:11964)
- solavetivol (MNXM1371477; chebi:61307), C15H24O, charge 0, SMILES C=C(C)[C@@H]1CC[C@@]2(C1)C(C)=C[C@@H](O)C[C@H]2C
- O2 (MNXM735438; chebi:15379), O2, charge 0, SMILES O=O
- oxidized [NADPH--hemoprotein reductase] (MNXM1090406; rheaG:11965)
- solavetivone (MNXM733475; chebi:9192), C15H22O, charge 0, SMILES C=C(C)[C@@H]1CC[C@@]2(C1)C(C)=CC(=O)C[C@H]2C
- H2O (WATER; mnx:WATER), H2O, charge 0, SMILES [H]O[H]

The same reaction in each source database:
- Rhea 28627: solavetivol + reduced [NADPH--hemoprotein reductase] + O2 = solavetivone + oxidized [NADPH--hemoprotein reductase] + 2 H2O + H(+)
